A compound

[Properties]
* Formula: C22H32O5
* Exact mass: 376.2250
* Mol weight: 376.49

[Classification]
* Lipids > FA  Fatty acyls > FA04 Docosanoids > FA0403 Resolvin Ds

Name of this compound: Resolvin D2
KEGG compound C18179

[Cross-references]
* PubChem: 96024395
* ChEBI: 81565
* LIPIDMAPS: LMFA04030001
* NIKKAJI: J2.765.021J
